Ligand: KIR3DL2
Organism: Homo sapiens
Protein name: Killer cell immunoglobulin-like receptor 3DL2

Receptors in cell-cell communication lists:
1. LILRA1 (Leukocyte immunoglobulin-like receptor subfamily A member 1): listed by Cellinker (via LIANA)